A KEGG ortholog group

Functional classification:
KEGG Orthology (KO) > Brite Hierarchies > Protein families: genetic information processing > Transcription machinery
KEGG Orthology (KO) > Brite Hierarchies > Protein families: genetic information processing > Messenger RNA biogenesis
KEGG Orthology (KO) > Brite Hierarchies > Protein families: genetic information processing > Chromosome and associated proteins
Transcription machinery > Eukaryotic type > RNA polymerase II system > Coactivators > SAGA/TFTC/STAGA complex
Messenger RNA biogenesis > Eukaryotic type > mRNA surveillance and transport factors > Transport factors > TREX-2 complex
Chromosome and associated proteins > Eukaryotic type > Histone modification proteins > HAT complexes > SAGA complex
Chromosome and associated proteins > Eukaryotic type > Histone modification proteins > HAT complexes > SLIK complex

The ortholog described above: enhancer of yellow 2 transcription factor
KEGG ortholog K11368
Symbol: ENY2, DC6, SUS1

Genes in model organisms:
Homo sapiens (human): ENY2
Mus musculus (house mouse): Eny2
Drosophila melanogaster (fruit fly): e(y)2b, e(y)2
Caenorhabditis elegans (nematode): T01C3.2
Saccharomyces cerevisiae (budding yeast): SUS1
Arabidopsis thaliana (thale cress): AT3G27100
Rattus norvegicus (rat): Eny2
Danio rerio (zebrafish): eny2
Schizosaccharomyces pombe (fission yeast): sus1
Oryza sativa japonica (Japanese rice): 4327741

References:
Zhao Y et al. A TFTC/STAGA module mediates histone H2A and H2B deubiquitination, coactivates nuclear receptors, and counteracts heterochromatin silencing. Mol Cell 29:92-101 (2008) doi:10.1016/j.molcel.2007.12.011
